MNXR158297: Long-Chain-Fatty-Acid Coenzyme A Ligase

Reaction: diphosphate + H(+) + AMP + (9Z)-eicosenoyl-CoA = ATP + gadoleic acid + CoA
Mass and charge balanced.
Compounds:
- diphosphate (MNXM11; chebi:33019), HO7P2, charge -3, SMILES [H]OP(=O)([O-])OP(=O)([O-])[O-]
- H(+) (MNXM1; mnx:PROTON), H, charge 1, SMILES [H+]
- AMP (MNXM728294; chebi:456215), C10H12N5O7P, charge -2, SMILES NC1=NC=NC2=C1N=CN2[C@@H]1O[C@H](COP(=O)([O-])[O-])[C@@H](O)[C@H]1O
- (9Z)-eicosenoyl-CoA (MNXM744567; chebi:232891), C41H68N7O17P3S, charge -4, SMILES CCCCCCCCCC/C=C\CCCCCCCC(=O)SCCNC(=O)CCNC(=O)[C@H](O)C(C)(C)COP(=O)([O-])OP(=O)([O-])OC[C@H]1O[C@@H](N2C=NC3=C2N=CN=C3N)[C@H](O)[C@@H]1OP(=O)([O-])[O-]
- ATP (MNXM3; chebi:30616), C10H12N5O13P3, charge -4, SMILES NC1=NC=NC2=C1N=CN2[C@@H]1O[C@H](COP(=O)([O-])OP(=O)([O-])OP(=O)([O-])[O-])[C@@H](O)[C@H]1O
- gadoleic acid (MNXM54093; chebi:32419), C20H38O2, charge 0, SMILES CCCCCCCCCC/C=C\CCCCCCCC(=O)O
- CoA (MNXM727276; chebi:57287), C21H32N7O16P3S, charge -4, SMILES CC(C)(COP(=O)([O-])OP(=O)([O-])OC[C@H]1O[C@@H](N2C=NC3=C2N=CN=C3N)[C@H](O)[C@@H]1OP(=O)([O-])[O-])[C@@H](O)C(=O)NCCC(=O)NCCS

The same reaction in each source database:
- BiGG HMR_0297 (Long-Chain-Fatty-Acid Coenzyme A Ligase): AMP C10H12N5O7P + Diphosphate + 9Z-Eicosenoyl Coenzyme A = ATP C10H12N5O13P3 + Coenzyme A + 9Z-Eicosenoic Acid
- BiGG HMR_2969 (Long-Chain-Fatty-Acid Coenzyme A Ligase): AMP C10H12N5O7P + Diphosphate + 9Z-Eicosenoyl Coenzyme A = Coenzyme A + ATP C10H12N5O13P3 + 9Z-Eicosenoic Acid
- VMH HMR_0297: ATP + Coenzyme A + 9Z-eicosenoic acid => AMP + Diphosphate + 9Z-Eicosenoyl Coenzyme A
- VMH HMR_2969: ATP + Coenzyme A + 9Z-eicosenoic acid => AMP + Diphosphate + 9Z-Eicosenoyl Coenzyme A
